The Transferrin Receptor, CD71, (TFR) Family (TC 9.B.229)
=========================================================

Transporter Classification Database family. Class 9: Incompletely Characterized Transport Systems; subclass 9.B: Putative transport proteins. 8 transport systems.

9.B.229.1.1  The transferrin receptor, TfR or TFRC, of 760 aas and 1 TMS (Recalcati et al. 2017). Optimal conditions for Western blotting for this and other proteins requires that the sample not be boiled (Tsuji 2020).
  Example: TfR of Homo sapiens
  Protein: TFRC (P02786) - Transferrin receptor protein 1 - Homo sapiens (Human) - 1 TMS - Secreted
  Structures: 1CX8, 1DE4, 1SUV, 2NSU, 3KAS, 3S9L, 3S9M, 3S9N, 6D03, 6D04, 6D05, 6GSR, 6H5I, 6OKD, 6W3H, 6Y76

9.B.229.1.2  Transferrin receptor-2, TfR2 or TFR2 of 801 aas and 1 TMS. TFR2, is predominantly expressed in hepatocytes and erythroid precursor cells. In the liver, TFR2 forms a complex with HFE, a hereditary hemochromatosis-associated protein, and acts as an iron sensor. In mice, hepatocyte-specific knockout of the TFR2 gene has been shown to cause systemic iron-overload with decreased expression of hepcidin, the central regulator of iron homeostasis. In erythroid cells, TFR2 forms a complex with the erythropoietin receptor and facilitates its trafficking to the cell membrane. Hematopoietic cell-specific knockout of the TFR2 gene causes microcytic erythrocytosis in mice (Kawabata et al. 2016). Hereditary hemochromatosis (HH), also known as ferroportin disease, is caused by mutations in the SLC4OA1 gene. Ferroportin is an iron transmembrane transport protein, and Type 4 HH is the only known form of hemochromatosis that can be inherited in an autosomal dominant fashion (Sonagra AD, Zubair M, 2023, PMiD 37603641). ).
  Example: TFR2 of Homo sapiens
  Protein: TFR2 (Q9UP52) - Transferrin receptor protein 2 - Homo sapiens (Human) - 1 TMS - Cytoplasm

9.B.229.1.3  PA domain protein of 891 aas and 1 TMS.
  Example: PA domain protein of Beauveria bassiana (White muscardine disease fungus) (Tritirachium shiotae)
  Protein: J4VWV1 - PA domain-containing protein - Beauveria bassiana (strain ARSEF 2860) (White muscardine disease fungus) - 1 TMS

9.B.229.1.4  Putative Vacuolar protein sorting-associated protein 70 of 1042 aas and 1 TMS.
  Example: V-S-aP of Glarea lozoyensis
  Protein: H0EGM8 - Putative Vacuolar protein sorting-associated protein 70 - Glarea lozoyensis (strain ATCC 74030 / MF5533) - 1 TMS

9.B.229.1.5  Glutamate carboxypeptidase II of 727 aas and 1 N-terminal TMS.
  Example: Glutamate carboxypeptidase II of Rhodothermus marinus
  Protein: G2SIT7 - Glutamate carboxypeptidase II - Rhodothermus marinus SG0.5JP17-172 - 1 TMS

9.B.229.1.6  Transferrin-like receptor protein, Tre1, of 783 aas and 1 (possibly 2 or 3) TMS(s). Tre1 can partially inhibit manganese uptake via Smf1 (TC# 2.A.55.1.1) by itself, but it requires Bsd2 (8.A.30.2.1) to induce Smf1 degradation (Stimpson et al. 2006).
  Example: Tre1 of Saccharomyces cerevisiae
  Protein: TRE1 (Q08919) - Uncharacterized protein TRE1 - Saccharomyces cerevisiae (strain ATCC 204508 / S288c) (Baker's yeast) - 1 TMS - Cell membrane / Single-pass type II membrane protein

9.B.229.1.7  Tre2, a transferrin-like receptor protein of 809 aas and 1 (or mossibly more) TMS(s). May play a role in transport protein degredation via aubiquitin-dependent pathway involving multivesicular body sorting (Stimpson et al. 2006).
  Example: Tre2 of Saccharomymes cerevisiae
  Substrates: protein
  Protein: TRE2 (Q08693) - Putative zinc metalloprotease TRE2 - Saccharomyces cerevisiae (strain ATCC 204508 / S288c) (Baker's yeast) - 1 TMS - Membrane / Single-pass type II membrane protein

9.B.229.1.8  FolH1 or prostate-specific membrane antigen (PSMA) of 750 aas and 1 N-terminal TMS, and possibly 1 C-terminal TMS as well. It has both folate hydrolase and N-acetylated-alpha-linked-acidic dipeptidase (NAALADase) activity with a preference for tri-alpha-glutamate peptides. It exhibits a dipeptidyl-peptidase IV type activity. In the intestine, it is required for the uptake of folate. In the brain, it modulates excitatory neurotransmission through the hydrolysis of the neuropeptide, N-acylaspartylglutamate (NAAG), thereby releasing glutamate. It is also involved in prostate tumor progression. It released an unsubstituted, C-terminal glutamyl residue, typically from Ac-Asp-Glu or folylpoly-gamma-glutamates. It binds 2 Zn2+ ions per subunit which is required for NAALADase activity (Mesters et al. 2006). PSMA-based imaging is a promising diagnostic method for specifying the stage and detecting the low-volume progression of prostate cancer (Varga et al. 2023).
  Example: FolH1 or PSMA of Homo sapiens
  Substrates: peptide, folic acid
  Protein: FOLH1 (Q04609) - Glutamate carboxypeptidase 2 - Homo sapiens (Human) - 1 TMS - Cytoplasm